4-(4-fluorophenyl)sulfonyl-5-methylthio-2-phenyloxazole
Homo sapiens, Comparative Toxicogenomics Database, MeSH C000629302

4-(4-fluorophenyl)sulfonyl-5-methylthio-2-phenyloxazole results in increased lipidation of protein:
- MAP1LC3A (PMID 29650965)

4-(4-fluorophenyl)sulfonyl-5-methylthio-2-phenyloxazole analog binds to protein:
- PPP3CB (PMID 29650965)

4-(4-fluorophenyl)sulfonyl-5-methylthio-2-phenyloxazole binds to protein:
- PPP3CB (PMID 29650965)

4-(4-fluorophenyl)sulfonyl-5-methylthio-2-phenyloxazole affects the localization of protein:
- TFEB (PMID 29650965)

Interactions in context:
- TFEB protein affects the reaction [4-(4-fluorophenyl)sulfonyl-5-methylthio-2-phenyloxazole results in increased lipidation of MAP1LC3A protein] (PMID 29650965)
- PPP3CB protein mutant form inhibits the reaction [4-(4-fluorophenyl)sulfonyl-5-methylthio-2-phenyloxazole affects the localization of TFEB protein] (PMID 29650965)
- 4-(4-fluorophenyl)sulfonyl-5-methylthio-2-phenyloxazole analog results in decreased phosphorylation of and affects the localization of TFEB protein (PMID 29650965)
- 4-(4-fluorophenyl)sulfonyl-5-methylthio-2-phenyloxazole results in decreased phosphorylation of and affects the localization of TFEB protein (PMID 29650965)
- [Cyclosporine co-treated with Tacrolimus] inhibits the reaction [4-(4-fluorophenyl)sulfonyl-5-methylthio-2-phenyloxazole affects the localization of TFEB protein] (PMID 29650965)

Effects on cell and tissue processes:
- [4-(4-fluorophenyl)sulfonyl-5-methylthio-2-phenyloxazole analog results in increased autophagy] which results in increased autolysosome, in HeLa Cells (PMID 29650965)
- [4-(4-fluorophenyl)sulfonyl-5-methylthio-2-phenyloxazole results in increased autophagy] which results in increased autolysosome, in HeLa Cells (PMID 29650965)
- [4-(4-fluorophenyl)sulfonyl-5-methylthio-2-phenyloxazole analog results in increased autophagy] which results in increased autophagosome, in HeLa Cells (PMID 29650965)
- 4-(4-fluorophenyl)sulfonyl-5-methylthio-2-phenyloxazole analog results in increased autophagy, in HeLa Cells (PMID 29650965)
- 4-(4-fluorophenyl)sulfonyl-5-methylthio-2-phenyloxazole results in increased autophagy, in HeLa Cells (PMID 29650965)
- 4-(4-fluorophenyl)sulfonyl-5-methylthio-2-phenyloxazole analog inhibits the reaction [[Palmitic Acid co-treated with Oleic Acid] results in increased lipid droplet formation], in HeLa Cells (PMID 29650965)
- 4-(4-fluorophenyl)sulfonyl-5-methylthio-2-phenyloxazole inhibits the reaction [[Palmitic Acid co-treated with Oleic Acid] results in increased lipid droplet formation], in HeLa Cells (PMID 29650965)
- ATG7 protein affects the reaction [4-(4-fluorophenyl)sulfonyl-5-methylthio-2-phenyloxazole analog inhibits the reaction [[Palmitic Acid co-treated with Oleic Acid] results in increased lipid droplet formation]], in HeLa Cells (PMID 29650965)
- ATG7 protein affects the reaction [4-(4-fluorophenyl)sulfonyl-5-methylthio-2-phenyloxazole inhibits the reaction [[Palmitic Acid co-treated with Oleic Acid] results in increased lipid droplet formation]], in HeLa Cells (PMID 29650965)
- bafilomycin A inhibits the reaction [4-(4-fluorophenyl)sulfonyl-5-methylthio-2-phenyloxazole analog inhibits the reaction [[Palmitic Acid co-treated with Oleic Acid] results in increased lipid droplet formation]], in HeLa Cells (PMID 29650965)
- bafilomycin A inhibits the reaction [4-(4-fluorophenyl)sulfonyl-5-methylthio-2-phenyloxazole inhibits the reaction [[Palmitic Acid co-treated with Oleic Acid] results in increased lipid droplet formation]], in HeLa Cells (PMID 29650965)
- [Cyclosporine co-treated with Tacrolimus] inhibits the reaction [4-(4-fluorophenyl)sulfonyl-5-methylthio-2-phenyloxazole inhibits the reaction [[Palmitic Acid co-treated with Oleic Acid] results in increased lipid droplet formation]], in HeLa Cells (PMID 29650965)
- lalistat 2 inhibits the reaction [4-(4-fluorophenyl)sulfonyl-5-methylthio-2-phenyloxazole analog inhibits the reaction [[Palmitic Acid co-treated with Oleic Acid] results in increased lipid droplet formation]], in HeLa Cells (PMID 29650965)
- lalistat 2 inhibits the reaction [4-(4-fluorophenyl)sulfonyl-5-methylthio-2-phenyloxazole inhibits the reaction [[Palmitic Acid co-treated with Oleic Acid] results in increased lipid droplet formation]], in HeLa Cells (PMID 29650965)
- Orlistat inhibits the reaction [4-(4-fluorophenyl)sulfonyl-5-methylthio-2-phenyloxazole inhibits the reaction [[Palmitic Acid co-treated with Oleic Acid] results in increased lipid droplet formation]], in HeLa Cells (PMID 29650965)
- TFEB protein affects the reaction [4-(4-fluorophenyl)sulfonyl-5-methylthio-2-phenyloxazole inhibits the reaction [[Palmitic Acid co-treated with Oleic Acid] results in increased lipid droplet formation]], in HeLa Cells (PMID 29650965)
- 4-(4-fluorophenyl)sulfonyl-5-methylthio-2-phenyloxazole analog results in increased positive regulation of phosphoprotein phosphatase activity, in HeLa Cells (PMID 29650965)
- 4-(4-fluorophenyl)sulfonyl-5-methylthio-2-phenyloxazole results in increased positive regulation of phosphoprotein phosphatase activity, in HeLa Cells (PMID 29650965)
- [Cyclosporine co-treated with Tacrolimus] inhibits the reaction [4-(4-fluorophenyl)sulfonyl-5-methylthio-2-phenyloxazole results in increased positive regulation of phosphoprotein phosphatase activity], in HeLa Cells (PMID 29650965)
- 4-(4-fluorophenyl)sulfonyl-5-methylthio-2-phenyloxazole affects protein import into nucleus, in HeLa Cells (PMID 29650965)
- [4-(4-fluorophenyl)sulfonyl-5-methylthio-2-phenyloxazole affects protein import into nucleus] which results in increased import of TFEB protein, in HeLa Cells (PMID 29650965)
- 4-(4-fluorophenyl)sulfonyl-5-methylthio-2-phenyloxazole analog affects protein import into nucleus, in HeLa Cells (PMID 29650965)
- [4-(4-fluorophenyl)sulfonyl-5-methylthio-2-phenyloxazole analog affects protein import into nucleus] which results in increased import of TFEB protein, in HeLa Cells (PMID 29650965)
- [Cyclosporine co-treated with Tacrolimus] inhibits the reaction [[4-(4-fluorophenyl)sulfonyl-5-methylthio-2-phenyloxazole affects protein import into nucleus] which results in increased import of TFEB protein], in HeLa Cells (PMID 29650965)
- PPP3CB protein mutant form inhibits the reaction [[4-(4-fluorophenyl)sulfonyl-5-methylthio-2-phenyloxazole affects protein import into nucleus] which results in increased import of TFEB protein], in HeLa Cells (PMID 29650965)
- 4-(4-fluorophenyl)sulfonyl-5-methylthio-2-phenyloxazole affects protein localization to nucleus, in Human Umbilical Vein Endothelial Cells (PMID 33124469)
- [4-(4-fluorophenyl)sulfonyl-5-methylthio-2-phenyloxazole affects protein localization to nucleus] which results in increased import of TFEB protein, in Human Umbilical Vein Endothelial Cells (PMID 33124469)
